Pathway figure: Melanin-associated biosynthesis in U
Paper: Biosynthetic Gene Cluster Diversity and Species-Specific Metabolic Potential in Ustilaginaceae. Chao Lin, et al. J Fungi (Basel). 2026 May;12(5). PMC13208730, F8
Possible Homo sapiens genes, matched automatically to the figure's text: MTF2, MTF1, AOX1

Caption: Melanin-associated biosynthesis in U. maydis strain 521 [45]. (A) Strain-specific PKS gene cluster. (B) Proposed melanin biosynthetic pathway
